# muconate cycloisomerase
EC 5.5.1.1
Class: Isomerases > Intramolecular lyases > Intramolecular lyases (only sub-subclass identified to date)
Systematic name: (+)-muconolactone lyase (ring-opening)
Also called: muconate cycloisomerase I; cis,cis-muconate-lactonizing enzyme; cis,cis-muconate cycloisomerase; muconate lactonizing enzyme; 4-carboxymethyl-4-hydroxyisocrotonolactone lyase (decyclizing); CatB; MCI; 2,5-dihydro-5-oxofuran-2-acetate lyase (decyclizing); 2,5-dihydro-5-oxofuran-2-acetate lyase (ring-opening)

[Reaction]
- (+)-muconolactone = cis,cis-muconate

[Reactions in KEGG]
- 4-Methylmuconolactone <=> 3-Methyl-cis,cis-hexadienedioate (R05300)
- 3-Chloro-cis,cis-muconate <=> Protoanemonin + Hydrochloric acid + CO2 (R05390)
- 3-Fluoro-cis,cis-muconate <=> 4-Fluoromuconolactone (R08116)
- 3-Methyl-cis,cis-hexadienedioate <=> 3-Methylmuconolactone (R09229)
- 2,5-Dihydro-5-oxofuran-2-acetate <=> cis,cis-Muconate (R03959)
- cis,cis-Muconate <=> (S)-5-Oxo-2,5-dihydrofuran-2-acetate (R06989)

[Substrates]
- (+)-muconolactone

[Products]
- cis,cis-muconate

[Pathways]
- Chlorocyclohexane and chlorobenzene degradation (map00361)
- Benzoate degradation (map00362)
- Fluorobenzoate degradation (map00364)
- Toluene degradation (map00623)
- Metabolic pathways (map01100)
- Microbial metabolism in diverse environments (map01120)

[Comment]
- Requires Mn2+. Also acts (in the reverse reaction) on 3-methyl-cis,cis-muconate and, very slowly, on cis,trans-muconate. Not identical with EC 5.5.1.7 (chloromuconate cycloisomerase) or EC 5.5.1.11 (dichloromuconate cycloisomerase).

[Orthologs]
- muconate cycloisomerase (catB, K01856)

[History]
- EC 5.5.1.1 created 1961

[References]
- Ornston LN. The conversion of catechol and protocatechuate to beta-ketoadipate by Pseudomonas putida. 3. Enzymes of the catechol pathway. J Biol Chem 241:3795-9 (1966) PMID:5330966
- Ornston LN. Conversion of catechol and protocatechuate to beta-ketoadipate (Pseudomonas putida). Methods Enzymol 17A:529-549 (1970)
- SISTROM WR and STANIER RY. The mechanism of formation of beta-ketoadipic acid by bacteria. J Biol Chem 210:821-36 (1954) PMID:13211620
